Reaction class: C8y-C8y:N1a+*-*+O1a:C8x+C8y-C8x+C8y
KEGG reaction class RC02598 (atom-type changes at the reaction centre, the different atoms and the matched atoms)

Substrate-product pairs:
* Benzene-1,2,4-triol / Aminohydroquinone
* 5-Nitroanthranilate / 5-Nitrosalicylate

Reactions:
* Aminohydroquinone + H2O <=> Benzene-1,2,4-triol + Ammonia (R09287)
* 5-Nitroanthranilate + H2O <=> 5-Nitrosalicylate + Ammonia (R09661)

Pathways:
* Aminobenzoate degradation (rn00627)
* Microbial metabolism in diverse environments (rn01120)
